# Ras signaling pathway - Homo sapiens (human)
KEGG pathway hsa04014
Organism: Homo sapiens (human) (Eukaryotes > Animals > Mammals > Primates)
Class: Environmental Information Processing > Signal transduction

The Ras proteins are GTPases that function as molecular switches for signaling pathways regulating cell proliferation, survival, growth, migration, differentiation or cytoskeletal dynamism. Ras proteins transduce signals from extracellular growth factors by cycling between inactive GDP-bound and active GTP-bound states. The exchange of GTP for GDP on RAS is regulated by guanine nucleotide exchange factors (GEFs) and GTPase-activating proteins (GAPs). Activated RAS (RAS-GTP) regulates multiple cellular functions through effectors including Raf, phosphatidylinositol 3-kinase (PI3K) and Ral guanine nucleotide-dissociation stimulator (RALGDS).

Interactions and regulation:
Key: -> activation, -| inhibition, => induced expression, =| repressed expression, --- binding, -+- dissociation, ..> indirect effect, -/- lost interaction, ... state change.
GDP --- RRAS2 group (RRAS2, MRAS, HRAS, KRAS, NRAS, RRAS)
NF1 -> RRAS2 group
RRAS2 group -> RASSF1; RASSF5; TIAM1; PIK3CA group (PIK3CA, PIK3CB, PIK3CD, PIK3R1, PIK3R2, PIK3R3, P3R3URF-PIK3R3); AFDN; RAF1; RALGDS; RGL1; RGL2; PLCE1; RIN1; RALBP1
RRAS2 group -| BRAP; RAPGEF5
RASSF5 -> STK4
RASSF1 -> STK4; TIAM1
RASSF1 --- RASSF5
STK4 --- STK4
TIAM1 -> RAC1/RAC2/RAC3
RAC1/RAC2/RAC3 -> PAK4 group (PAK4, PAK1, PAK2, PAK3, PAK6, PAK5, BUB1B-PAK6); RHOA
PIK3CA group -> RAC1/RAC2/RAC3
PIK3CA group -> Phosphatidylinositol-3,4,5-trisphosphate
Phosphatidylinositol-3,4,5-trisphosphate -> TIAM1; AKT3/AKT1/AKT2
AKT3/AKT1/AKT2 -> CHUK/IKBKB/IKBKG
AKT3/AKT1/AKT2 -| BAD; RALGAPA1/RALGAPB/RALGAPA2 (phosphorylation)
AKT3/AKT1/AKT2 -| FOXO4
BAD -| BCL2L1
CHUK/IKBKB/IKBKG -> NFKB1/RELA
RALGAPA1/RALGAPB/RALGAPA2 -| RALA/RALB
RALA/RALB -> MAPK8/MAPK9/MAPK10; EXOC2; PLD1/PLD2; RALBP1
EXOC2 -> TBK1
TBK1 -> REL
RALBP1 -> CDC42; RAC1/RAC2/RAC3
CDC42 -> MAPK8/MAPK9/MAPK10
FOXO4 -> FASLG
RGL2 -> RALA/RALB
RGL1 -> RALA/RALB
RALGDS -> RALA/RALB
RAF1 -> MAP2K1/MAP2K2 (phosphorylation)
MAP2K1/MAP2K2 -> MAPK1/MAPK3 (phosphorylation)
MAPK1/MAPK3 -> PLA2G4B group (PLA2G4B, PLAAT3, PLA2G4E, PLA2G4F, PLA2G2D, PLA2G4D, PLA2G2E, PLA2G2C, PLA2G3, PLA1A, PLA2G1B, PLA2G2A, PLA2G4A, PLA2G5, PLAAT2, PLA2G2F, PLA2G12A, PLA2G6, PLA2G10, PLA2G12B, PLA2G4C, JMJD7-PLA2G4B); ELK1; ETS1/ETS2
RAPGEF5 -> RAP1A/RAP1B
BRAP -| KSR2/KSR1
PLCE1 -> Diacylglycerol; D-myo-Inositol 1,4,5-trisphosphate
Diacylglycerol -> PRKCA/PRKCB/PRKCG
RALBP1 -> ARF6
ARF6 -> RAC1
RIN1 -> ABL1/ABL2; RAB5A/RAB5B/RAB5C
RASA4B group (RASA4B, RASA4, RASA3, RASA1, RASA2, RASAL3, RASAL1, SYNGAP1, RASAL2) -> RRAS2 group
CSF1 group (CSF1, EFNA1, EFNA2, EFNA3, EFNA4, EFNA5, EGF, FGF1, FGF2, FGF3, FGF4, FGF5, FGF6, FGF7, FGF8, FGF9, FGF10, VEGFD, FLT3LG, FGF20, FGF21, FGF22, ANGPT1, ANGPT2, HGF, IGF1, IGF2, INS, KITLG, NGF, NTF3, NTF4, ANGPT4, PDGFA, PDGFB, PGF, PDGFC, BDNF, TGFA, VEGFA, VEGFB, VEGFC, PDGFD, FGF23, FGF18, FGF17, FGF16, FGF19, EFNA4-EFNA3) -> CSF1R group (CSF1R, EGFR, EPHA2, FGFR1, FGFR3, FGFR2, FGFR4, FLT1, FLT3, FLT4, IGF1R, INSR, KDR, KIT, MET, NGFR, NTRK1, NTRK2, PDGFRA, PDGFRB, TEK)
CSF1R group -> SHC2 group (SHC2, SHC4, SHC3, SHC1)
SHC2 group --- GRB2
GRB2 --- GAB1/GAB2; PTPN11
GRB2 -> SOS1/SOS2
SOS1/SOS2 -> RRAS2 group
HTR7 -> GNB5 group (GNB5, GNB1, GNB2, GNB3, GNG3, GNG4, GNG5, GNG7, GNG10, GNG11, GNGT1, GNGT2, GNG13, GNG2, GNG12, GNB4, GNG8)
HTR7 -> 3',5'-Cyclic AMP; Calcium cation (indirect effect)
3',5'-Cyclic AMP -> PRKACA/PRKACB/PRKACG
PRKACA/PRKACB/PRKACG -> RASGRF1/RASGRF2 (phosphorylation)
RASGRF1/RASGRF2 -> RRAS2 group
GNB5 group -> RASGRF1/RASGRF2
Calcium cation -> CALML6 group (CALML6, CALML5, CALM1, CALM2, CALM3, CALML3, CALML4)
CALML6 group -> RASGRF1/RASGRF2
ZAP70 -> LAT
LAT -> PLCG1/PLCG2
PLCG1/PLCG2 -> Diacylglycerol
Diacylglycerol -> RASGRP1 group (RASGRP1, RASGRP2, RASGRP4, RASGRP3) (indirect effect)
RASGRP1 group -> RRAS2 group
GTP --- RRAS2 group
SHOC2 --- RRAS2 group; RAF1
SOS1/SOS2 -> HRAS/KRAS/NRAS; MRAS
MRAS -> RASSF5; PIK3CA group; AFDN; RAPGEF5
HRAS/KRAS/NRAS -> RASSF5; TIAM1; PIK3CA group; AFDN; RAF1; BRAP; RALGDS; PLCE1; RIN1
RASGRP1 group -> HRAS/KRAS/NRAS
RASGRF1 -> HRAS/KRAS/NRAS; MRAS; RRAS
RRAS -> RASSF5; PIK3CA group; RAF1; RALGDS; PLCE1; RALBP1

Genes:
AKT3 (10000): AKT serine/threonine kinase 3 [K04456; EC 2.7.11.1]
PLA2G4B (100137049): phospholipase A2 group IVB [K16342; EC 3.1.1.4]
RASA4B (100271927): RAS p21 protein activator 4B [K17630]
PLA2G10BP (100652777): group 10 secretory phospholipase A2 [K01047; EC 3.1.1.4]
RASGRP1 (10125): RAS guanyl releasing protein 1 [K04350]
RASA4 (10156): RAS p21 protein activator 4 [K17630]
RASGRP2 (10235): RAS guanyl releasing protein 2 [K12361]
PAK4 (10298): p21 (RAC1) activated kinase 4 [K05734; EC 2.7.11.1]
GNB5 (10681): G protein subunit beta 5 [K04539]
BUB1B-PAK6 (106821730): BUB1B-PAK6 readthrough [K05735; EC 2.7.11.1]
RALBP1 (10928): ralA binding protein 1 [K08773]
P3R3URF-PIK3R3 (110117499): P3R3URF-PIK3R3 readthrough [K02649]
PLAAT3 (11145): phospholipase A and acyltransferase 3 [K16817; EC 3.1.1.32, 3.1.1.4]
RASSF1 (11186): Ras association domain family member 1 [K09850]
CHUK (1147): component of inhibitor of nuclear factor kappa B kinase complex [K04467; EC 2.7.11.10]
RASGRP4 (115727): RAS guanyl releasing protein 4 [K12363]
PLA2G4E (123745): phospholipase A2 group IVE [K16342; EC 3.1.1.4]
EFNA4-EFNA3 (125467750): EFNA4-EFNA3 readthrough [K05462]
CSF1 (1435): colony stimulating factor 1 [K05453]
CSF1R (1436): colony stimulating factor 1 receptor [K05090; EC 2.7.10.1]
CALML6 (163688): calmodulin like 6 [K02183]
EFNA1 (1942): ephrin A1 [K05462]
EFNA2 (1943): ephrin A2 [K05462]
EFNA3 (1944): ephrin A3 [K05462]
EFNA4 (1945): ephrin A4 [K05462]
EFNA5 (1946): ephrin A5 [K05462]
EGF (1950): epidermal growth factor [K04357]
EGFR (1956): epidermal growth factor receptor [K04361; EC 2.7.10.1]
EPHA2 (1969): EPH receptor A2 [K05103; EC 2.7.10.1]
ELK1 (2002): ETS transcription factor ELK1 [K04375]
AKT1 (207): AKT serine/threonine kinase 1 [K04456; EC 2.7.11.1]
AKT2 (208): AKT serine/threonine kinase 2 [K04456; EC 2.7.11.1]
ETS1 (2113): ETS proto-oncogene 1, transcription factor [K02678]
ETS2 (2114): ETS proto-oncogene 2, transcription factor [K02678, K21932]
FGF1 (2246): fibroblast growth factor 1 [K04358, K18496]
FGF2 (2247): fibroblast growth factor 2 [K04358, K18497]
FGF3 (2248): fibroblast growth factor 3 [K04358]
FGF4 (2249): fibroblast growth factor 4 [K04358]
FGF5 (2250): fibroblast growth factor 5 [K04358]
FGF6 (2251): fibroblast growth factor 6 [K04358]
FGF7 (2252): fibroblast growth factor 7 [K04358]
FGF8 (2253): fibroblast growth factor 8 [K04358]
FGF9 (2254): fibroblast growth factor 9 [K04358]
FGF10 (2255): fibroblast growth factor 10 [K04358]
FGFR1 (2260): fibroblast growth factor receptor 1 [K04362; EC 2.7.10.1]
FGFR3 (2261): fibroblast growth factor receptor 3 [K05094; EC 2.7.10.1]
FGFR2 (2263): fibroblast growth factor receptor 2 [K05093; EC 2.7.10.1]
FGFR4 (2264): fibroblast growth factor receptor 4 [K05095; EC 2.7.10.1]
VEGFD (2277): vascular endothelial growth factor D [K05449]
RRAS2 (22800): RAS related 2 [K07830]
MRAS (22808): muscle RAS oncogene homolog [K07831]
RASA3 (22821): RAS p21 protein activator 3 [K12380]
RGL1 (23179): ral guanine nucleotide dissociation stimulator like 1 [K17635]
FLT1 (2321): fms related receptor tyrosine kinase 1 [K05096; EC 2.7.10.1]
FLT3 (2322): fms related receptor tyrosine kinase 3 [K05092; EC 2.7.10.1]
FLT3LG (2323): fms related receptor tyrosine kinase 3 ligand [K05454]
FLT4 (2324): fms related receptor tyrosine kinase 4 [K05097; EC 2.7.10.1]
ABL1 (25): ABL proto-oncogene 1, non-receptor tyrosine kinase [K06619; EC 2.7.10.2]
RALGAPA1 (253959): Ral GTPase activating protein catalytic subunit alpha 1 [K25768]
GAB1 (2549): GRB2 associated binding protein 1 [K09593]
PLA2G4F (255189): phospholipase A2 group IVF [K16342; EC 3.1.1.4]
SHC2 (25759): SHC adaptor protein 2 [K06279, K17447]
RASGRP3 (25780): RAS guanyl releasing protein 3 [K12362]
PLA2G2D (26279): phospholipase A2 group IID [K01047; EC 3.1.1.4]
FGF20 (26281): fibroblast growth factor 20 [K04358]
FGF21 (26291): fibroblast growth factor 21 [K04358, K22429]
ABL2 (27): ABL proto-oncogene 2, non-receptor tyrosine kinase [K08887; EC 2.7.10.2]
FGF22 (27006): fibroblast growth factor 22 [K04358]
LAT (27040): linker for activation of T cells [K07362]
GNB1 (2782): G protein subunit beta 1 [K04536]
GNB2 (2783): G protein subunit beta 2 [K04537]
GNB3 (2784): G protein subunit beta 3 [K07825]
GNG3 (2785): G protein subunit gamma 3 [K04540]
GNG4 (2786): G protein subunit gamma 4 [K04541]
GNG5 (2787): G protein subunit gamma 5 [K04542]
GNG7 (2788): G protein subunit gamma 7 [K04543]
GNG10 (2790): G protein subunit gamma 10 [K04545]
GNG11 (2791): G protein subunit gamma 11 [K04546]
GNGT1 (2792): G protein subunit gamma transducin 1 [K04548]
GNGT2 (2793): G protein subunit gamma transducin 2 [K04549]
KSR2 (283455): kinase suppressor of ras 2 [K18529; EC 2.7.11.1]
PLA2G4D (283748): phospholipase A2 group IVD [K16342; EC 3.1.1.4]
ANGPT1 (284): angiopoietin 1 [K05465]
ANGPT2 (285): angiopoietin 2 [K05466]
GRB2 (2885): growth factor receptor bound protein 2 [K04364]
GRIN1 (2902): glutamate ionotropic receptor NMDA type subunit 1 [K05208]
GRIN2A (2903): glutamate ionotropic receptor NMDA type subunit 2A [K05209]
GRIN2B (2904): glutamate ionotropic receptor NMDA type subunit 2B [K05210]
TBK1 (29110): TANK binding kinase 1 [K05410; EC 2.7.11.10]
PLA2G2E (30814): phospholipase A2 group IIE [K01047; EC 3.1.1.4]
HGF (3082): hepatocyte growth factor [K05460]
HRAS (3265): HRas proto-oncogene, GTPase [K02833]
HTR7 (3363): 5-hydroxytryptamine receptor 7 [K04163]
IGF1 (3479): insulin like growth factor 1 [K05459]
IGF1R (3480): insulin like growth factor 1 receptor [K05087; EC 2.7.10.1]
IGF2 (3481): insulin like growth factor 2 [K13769]
IKBKB (3551): inhibitor of nuclear factor kappa B kinase subunit beta [K07209; EC 2.7.11.10]
FASLG (356): Fas ligand [K04389]
INS (3630): insulin [K04526]
INSR (3643): insulin receptor [K04527; EC 2.7.10.1]
KDR (3791): kinase insert domain receptor [K05098; EC 2.7.10.1]
KIT (3815): KIT proto-oncogene, receptor tyrosine kinase [K05091; EC 2.7.10.1]
ARF6 (382): ARF GTPase 6 [K07941]
KRAS (3845): KRAS proto-oncogene, GTPase [K07827]
RHOA (387): ras homolog family member A [K04513]
PLA2G2C (391013): phospholipase A2 group IIC [K01047; EC 3.1.1.4]
SHC4 (399694): SHC adaptor protein 4 [K06279, K17449]
MET (4233): MET proto-oncogene, receptor tyrosine kinase [K05099; EC 2.7.10.1]
KITLG (4254): KIT ligand [K05461]
AFDN (4301): afadin, adherens junction formation factor [K05702]
FOXO4 (4303): forkhead box O4 [K12358]
NF1 (4763): neurofibromin 1 [K08052]
NFKB1 (4790): nuclear factor kappa B subunit 1 [K02580]
NGF (4803): nerve growth factor [K02582]
NGFR (4804): nerve growth factor receptor [K02583]
NRAS (4893): NRAS proto-oncogene, GTPase [K07828]
NTF3 (4908): neurotrophin 3 [K04356]
NTF4 (4909): neurotrophin 4 [K12457]
NTRK1 (4914): neurotrophic receptor tyrosine kinase 1 [K03176; EC 2.7.10.1]
NTRK2 (4915): neurotrophic receptor tyrosine kinase 2 [K04360; EC 2.7.10.1]
PLA2G3 (50487): phospholipase A2 group III [K01047; EC 3.1.1.4]
PAK1 (5058): p21 (RAC1) activated kinase 1 [K04409; EC 2.7.11.1]
PAK2 (5062): p21 (RAC1) activated kinase 2 [K04410; EC 2.7.11.1]
PAK3 (5063): p21 (RAC1) activated kinase 3 [K05733; EC 2.7.11.1]
PLCE1 (51196): phospholipase C epsilon 1 [K05860; EC 3.1.4.11]
PLA1A (51365): phospholipase A1 member A [K13618; EC 3.1.1.111]
ANGPT4 (51378): angiopoietin 4 [K05467]
PDGFA (5154): platelet derived growth factor subunit A [K04359]
PDGFB (5155): platelet derived growth factor subunit B [K04359, K17386]
PDGFRA (5156): platelet derived growth factor receptor alpha [K04363; EC 2.7.10.1]
PDGFRB (5159): platelet derived growth factor receptor beta [K05089; EC 2.7.10.1]
GNG13 (51764): G protein subunit gamma 13 [K04547]
CALML5 (51806): calmodulin like 5 [K02183]
PGF (5228): placental growth factor [K16859]
PIK3CA (5290): phosphatidylinositol-4,5-bisphosphate 3-kinase catalytic subunit alpha [K00922; EC 2.7.1.153]
PIK3CB (5291): phosphatidylinositol-4,5-bisphosphate 3-kinase catalytic subunit beta [K00922; EC 2.7.1.153]
PIK3CD (5293): phosphatidylinositol-4,5-bisphosphate 3-kinase catalytic subunit delta [K00922; EC 2.7.1.153]
PIK3R1 (5295): phosphoinositide-3-kinase regulatory subunit 1 [K02649]
PIK3R2 (5296): phosphoinositide-3-kinase regulatory subunit 2 [K02649]
PLA2G1B (5319): phospholipase A2 group IB [K01047; EC 3.1.1.4]
PLA2G2A (5320): phospholipase A2 group IIA [K01047; EC 3.1.1.4]
PLA2G4A (5321): phospholipase A2 group IVA [K16342; EC 3.1.1.4]
PLA2G5 (5322): phospholipase A2 group V [K01047; EC 3.1.1.4]
PLCG1 (5335): phospholipase C gamma 1 [K01116; EC 3.1.4.11]
SHC3 (53358): SHC adaptor protein 3 [K06279, K17448]
PLCG2 (5336): phospholipase C gamma 2 [K05859; EC 3.1.4.11]
PLD1 (5337): phospholipase D1 [K01115; EC 3.1.4.4]
PLD2 (5338): phospholipase D2 [K01115; EC 3.1.4.4]
GNG2 (54331): G protein subunit gamma 2 [K07826]
PLAAT2 (54979): phospholipase A and acyltransferase 2 [K16817; EC 3.1.1.32, 3.1.1.4]
PRKACA (5566): protein kinase cAMP-activated catalytic subunit alpha [K04345; EC 2.7.11.11]
PRKACB (5567): protein kinase cAMP-activated catalytic subunit beta [K04345; EC 2.7.11.11]
PRKACG (5568): protein kinase cAMP-activated catalytic subunit gamma [K04345; EC 2.7.11.11]
EXOC2 (55770): exocyst complex component 2 [K17637]
PRKCA (5578): protein kinase C alpha [K02677; EC 2.7.11.13]
PRKCB (5579): protein kinase C beta [K02677, K19662; EC 2.7.11.13, 2.7.11.13]
PRKCG (5582): protein kinase C gamma [K02677, K19663; EC 2.7.11.13, 2.7.11.13]
MAPK1 (5594): mitogen-activated protein kinase 1 [K04371; EC 2.7.11.24]
MAPK3 (5595): mitogen-activated protein kinase 3 [K04371; EC 2.7.11.24]
GNG12 (55970): G protein subunit gamma 12 [K04347]
MAPK8 (5599): mitogen-activated protein kinase 8 [K04440; EC 2.7.11.24]
MAPK9 (5601): mitogen-activated protein kinase 9 [K04440; EC 2.7.11.24]
MAPK10 (5602): mitogen-activated protein kinase 10 [K04440; EC 2.7.11.24]
PDGFC (56034): platelet derived growth factor C [K05450]
MAP2K1 (5604): mitogen-activated protein kinase kinase 1 [K04368; EC 2.7.12.2]
MAP2K2 (5605): mitogen-activated protein kinase kinase 2 [K04369; EC 2.7.12.2]
PAK6 (56924): p21 (RAC1) activated kinase 6 [K05735; EC 2.7.11.1]
PAK5 (57144): p21 (RAC1) activated kinase 5 [K05736; EC 2.7.11.1]
RALGAPB (57148): Ral GTPase activating protein non-catalytic subunit beta [K25769]
RALGAPA2 (57186): Ral GTPase activating protein catalytic subunit alpha 2 [K25768]
BAD (572): BCL2 associated agonist of cell death [K02158]
PTPN11 (5781): protein tyrosine phosphatase non-receptor type 11 [K07293; EC 3.1.3.48]
RGL2 (5863): ral guanine nucleotide dissociation stimulator like 2 [K17636]
RAB5A (5868): RAB5A, member RAS oncogene family [K07887]
RAB5B (5869): RAB5B, member RAS oncogene family [K07888]
RAB5C (5878): RAB5C, member RAS oncogene family [K07889]
RAC1 (5879): Rac family small GTPase 1 [K04392]
RAC2 (5880): Rac family small GTPase 2 [K07860]
RAC3 (5881): Rac family small GTPase 3 [K07861]
RAF1 (5894): Raf-1 proto-oncogene, serine/threonine kinase [K04366; EC 2.7.11.1]
RALA (5898): RAS like proto-oncogene A [K07834]
RALB (5899): RAS like proto-oncogene B [K07835]
RALGDS (5900): ral guanine nucleotide dissociation stimulator [K08732]
RAP1A (5906): RAP1A, member of RAS oncogene family [K04353]
RAP1B (5908): RAP1B, member of RAS oncogene family [K07836]
RASA1 (5921): RAS p21 protein activator 1 [K04352]
RASA2 (5922): RAS p21 protein activator 2 [K08053]
RASGRF1 (5923): Ras protein specific guanine nucleotide releasing factor 1 [K04349]
RASGRF2 (5924): Ras protein specific guanine nucleotide releasing factor 2 [K12326]
GNB4 (59345): G protein subunit beta 4 [K04538]
REL (5966): REL proto-oncogene, NF-kB subunit [K09254]
RELA (5970): RELA proto-oncogene, NF-kB subunit [K04735]
BCL2L1 (598): BCL2 like 1 [K04570]
RRAS (6237): RAS related [K07829]
BDNF (627): brain derived neurotrophic factor [K04355]
PLA2G2F (64600): phospholipase A2 group IIF [K01047; EC 3.1.1.4]
SHC1 (6464): SHC adaptor protein 1 [K06279]
RASAL3 (64926): RAS protein activator like 3 [K17634]
SOS1 (6654): SOS Ras/Rac guanine nucleotide exchange factor 1 [K03099]
SOS2 (6655): SOS Ras/Rho guanine nucleotide exchange factor 2 [K03099]
STK4 (6789): serine/threonine kinase 4 [K04411]
TEK (7010): TEK receptor tyrosine kinase [K05121; EC 2.7.10.1]
TGFA (7039): transforming growth factor alpha [K08774]
TIAM1 (7074): TIAM Rac1 associated GEF 1 [K05731]
VEGFA (7422): vascular endothelial growth factor A [K05448]
VEGFB (7423): vascular endothelial growth factor B [K16858]
VEGFC (7424): vascular endothelial growth factor C [K05449]
ZAP70 (7535): zeta chain of T cell receptor associated protein kinase 70 [K07360; EC 2.7.10.2]
CALM1 (801): calmodulin 1 [K02183]
PDGFD (80310): platelet derived growth factor D [K05450]
SHOC2 (8036): SHOC2 leucine rich repeat scaffold protein [K19613]
CALM2 (805): calmodulin 2 [K02183]
FGF23 (8074): fibroblast growth factor 23 [K04358, K22428]
CALM3 (808): calmodulin 3 [K02183]
CALML3 (810): calmodulin like 3 [K02183]
PLA2G12A (81579): phospholipase A2 group XIIA [K01047; EC 3.1.1.4]
BRAP (8315): BRCA1 associated protein [K10632; EC 2.3.2.27]
RASSF5 (83593): Ras association domain family member 5 [K08015]
PLA2G6 (8398): phospholipase A2 group VI [K16343; EC 3.1.1.4]
PLA2G10 (8399): phospholipase A2 group X [K01047; EC 3.1.1.4]
RASAL1 (8437): RAS protein activator like 1 [K17632]
PLA2G12B (84647): phospholipase A2 group XIIB [K01047; EC 3.1.1.4]
PIK3R3 (8503): phosphoinositide-3-kinase regulatory subunit 3 [K02649]
IKBKG (8517): inhibitor of nuclear factor kappa B kinase regulatory subunit gamma [K07210]
PLA2G4C (8605): phospholipase A2 group IVC [K16342; EC 3.1.1.4]
JMJD7-PLA2G4B (8681): JMJD7-PLA2G4B readthrough [K16342; EC 3.1.1.4]
FGF18 (8817): fibroblast growth factor 18 [K04358]
FGF17 (8822): fibroblast growth factor 17 [K04358]
FGF16 (8823): fibroblast growth factor 16 [K04358]
SYNGAP1 (8831): synaptic Ras GTPase activating protein 1 [K17631]
KSR1 (8844): kinase suppressor of ras 1 [K14958]
CALML4 (91860): calmodulin like 4 [K02183]
GNG8 (94235): G protein subunit gamma 8 [K04544]
RASAL2 (9462): RAS protein activator like 2 [K17633]
RIN1 (9610): Ras and Rab interactor 1 [K17638]
RAPGEF5 (9771): Rap guanine nucleotide exchange factor 5 [K08019]
GAB2 (9846): GRB2 associated binding protein 2 [K08091]
FGF19 (9965): fibroblast growth factor 19 [K04358, K22603]
CDC42 (998): cell division cycle 42 [K04393]

Compounds on the reference map, across all species:
GDP; GTP; Calcium cation; Diacylglycerol; 3',5'-Cyclic AMP; D-myo-Inositol 1,4,5-trisphosphate; Phosphatidylinositol-3,4,5-trisphosphate

Network elements:
EGF-EGFR-RAS-RASSF1 signaling pathway (N00096): EGF -> EGFR -> GRB2 -> SOS -> RAS -> (RASSF1+RASSF5) -> STK4
EGF-EGFR-RAS-RalGDS signaling pathway (N00103): EGF -> EGFR -> GRB2 -> SOS -> RAS -> RALGDS -> RAL
Regulation of GF-RTK-RAS-ERK signaling pathway, adaptor proteins (N01595): (PTPN11,SHC,GAB,GRB2) -> SOS
Regulation of GF-RTK-RAS-ERK signaling, MRAS-SHOC2-PP1 holophosphatase (N01598): (MRAS+SHOC2+PP1) -> RAF

Drugs:
Toremifene citrate (JAN/USAN); Aprinocarsen sodium (USAN); Enzastaurin hydrochloride (JAN/USAN); Sunitinib malate (JAN/USAN); Tozasertib (USAN); Tozasertib lactate (USAN); Sunitinib (INN); Toremifene (INN); Ramucirumab (USAN); Selumetinib (USAN/INN); Selumetinib sulfate (JAN/USAN); Cabozantinib (USAN); Cabozantinib s-malate (USAN); Tivantinib (JAN/USAN/INN); Trametinib (USAN); Trametinib dimethyl sulfoxide (JAN/USAN); Tivozanib hydrochloride (USAN); Golvatinib (USAN); Cobimetinib (USAN/INN); Pimasertib (USAN/INN); Golvatinib tartrate (USAN); Pimasertib hydrochloride (USAN); Cobimetinib fumarate (USAN); Capmatinib (USAN/INN); Gilteritinib fumarate (JAN/USAN); Capmatinib hydrochloride (USAN); Ulixertinib (INN); Tepotinib hydrochloride (USAN); Modotuximab (USAN/INN); Navicixizumab (USAN/INN); Avapritinib (USAN/INN); Ravoxertinib (USAN/INN); Dilpacimab (USAN/INN); Mirdametinib (USAN); Tepotinib (USAN/INN); Vodobatinib (USAN); Surufatinib (USAN/INN); Amivantamab (USAN/INN); Enzastaurin (USAN/INN); Sotorasib (JAN/USAN); Temuterkib (USAN); Temuterkib mesylate (USAN); Olverembatinib (USAN/INN); Adagrasib (USAN/INN); Fosgonimeton (USAN/INN); Fosgonimeton sodium (USAN); Tasurgratinib (INN); Tasurgratinib succinate (JAN); Petosemtamab (USAN/INN); Davutamig (USAN); Nilotinib hydrochloride dihydrate (JAN); Elenestinib (USAN); Tuspetinib (USAN/INN); Avutometinib (USAN/INN); Avutometinib potassium (USAN); Elzovantinib (USAN/INN); Bezuclastinib (USAN/INN); Sozinibercept (USAN/INN); Divarasib (USAN/INN); Divarasib adipate (USAN); Zanzalintinib (USAN/INN); Zanzalintinib fumarate (USAN); Gumarontinib hydrate (JAN); Vociprotafib (USAN/INN); Ivonescimab (USAN/INN); Bafisontamab (USAN/INN); Olomorasib (USAN); Nilotinib laurylsulfate (USAN); Beroterkib (USAN); Migoprotafib (USAN/INN); Tizaterkib (USAN/INN); Tizaterkib adipate (USAN); Nilotinib D-tartrate (USAN); Opnurasib (USAN/INN); Nedometinib (USAN/INN); Tilatamig (USAN/INN); Tilatamig samrotecan (USAN/INN); Polfurmetinib (USAN); Flezurafenib (USAN/INN); Pamvatamig (USAN/INN); Vepugratinib (USAN); Amivantamab (genetical recombination) and vorhyaluronidase alfa (genetical recombination); Tunlametinib (INN); Zoldonrasib (USAN/INN); Cabozantinib laurylsulfate (USAN); Daraxonrasib (USAN/INN); Elironrasib (USAN/INN); Debecarasib (USAN); Nilotinib butanedisulfonate (USAN); Atebimetinib (USAN/INN); Elisrasib

Related pathways:
MAPK signaling pathway; Rap1 signaling pathway; Calcium signaling pathway; Endocytosis; PI3K-Akt signaling pathway; T cell receptor signaling pathway; Long-term potentiation; Regulation of actin cytoskeleton

References:
Karnoub AE and Weinberg RA. Ras oncogenes: split personalities. Nat Rev Mol Cell Biol 9:517-31 (2008) doi:10.1038/nrm2438
Malumbres M and Barbacid M. RAS oncogenes: the first 30 years. Nat Rev Cancer 3:459-65 (2003) doi:10.1038/nrc1097
Cox AD and Der CJ. Ras history: The saga continues. Small GTPases 1:2-27 (2010) doi:10.4161/sgtp.1.1.12178
Cox AD and Der CJ. Ras family signaling: therapeutic targeting. Cancer Biol Ther 1:599-606 (2002) doi:10.4161/cbt.306
Rajalingam K et al. Ras oncogenes and their downstream targets. Biochim Biophys Acta 1773:1177-95 (2007) doi:10.1016/j.bbamcr.2007.01.012
Schubbert S et al. Hyperactive Ras in developmental disorders and cancer. Nat Rev Cancer 7:295-308 (2007) doi:10.1038/nrc2109
Poulogiannis G et al. RAS signalling in the colorectum in health and disease. Cell Commun Adhes 19:1-9 (2012) doi:10.3109/15419061.2011.649380
Berndt N et al. Targeting protein prenylation for cancer therapy. Nat Rev Cancer 11:775-91 (2011) doi:10.1038/nrc3151
Overmeyer JH and Maltese WA. Death pathways triggered by activated Ras in cancer cells. Front Biosci (Landmark Ed) 16:1693-713 (2011) doi:10.2741/3814
Rodriguez-Viciana P et al. Cancer targets in the Ras pathway. Cold Spring Harb Symp Quant Biol 70:461-7 (2005) doi:10.1101/sqb.2005.70.044
Cox AD and Der CJ. The dark side of Ras: regulation of apoptosis. Oncogene 22:8999-9006 (2003) doi:10.1038/sj.onc.1207111
Braun BS and Shannon K. Targeting Ras in myeloid leukemias. Clin Cancer Res 14:2249-52 (2008) doi:10.1158/1078-0432.CCR-07-1005
Pino MS and Chung DC. The chromosomal instability pathway in colon cancer. Gastroenterology 138:2059-72 (2010) doi:10.1053/j.gastro.2009.12.065
Schrader JW et al. Activation of small GTPases of the Ras and Rho family by growth factors active on mast cells. Mol Immunol 38:1181-6 (2002) doi:10.1016/S0161-5890(02)00060-3
Ahearn IM et al. Regulating the regulator: post-translational modification of RAS. Nat Rev Mol Cell Biol 13:39-51 (2012) doi:10.1038/nrm3255
Ehrhardt GR et al. A novel potential effector of M-Ras and p21 Ras negatively regulates p21 Ras-mediated gene induction and cell growth. Oncogene 20:188-97 (2001) doi:10.1038/sj.onc.1204053
Goldfinger LE et al. RLIP76 (RalBP1) is an R-Ras effector that mediates adhesion-dependent Rac activation and cell migration. J Cell Biol 174:877-88 (2006) doi:10.1083/jcb.200603111
Kortum RL et al. Ras and extracellular signal-regulated kinase signaling in thymocytes and T cells. Trends Immunol 34:259-68 (2013) doi:10.1016/j.it.2013.02.004
Roberts DM et al. A vascular gene trap screen defines RasGRP3 as an angiogenesis-regulated gene required for the endothelial response to phorbol esters. Mol Cell Biol 24:10515-28 (2004) doi:10.1128/MCB.24.24.10515-10528.2004
Reuther GW and Der CJ. The Ras branch of small GTPases: Ras family members don't fall far from the tree. Curr Opin Cell Biol 12:157-65 (2000) doi:10.1016/S0955-0674(99)00071-X
Fernandez-Medarde A and Santos E. The RasGrf family of mammalian guanine nucleotide exchange factors. Biochim Biophys Acta 1815:170-88 (2011) doi:10.1016/j.bbcan.2010.11.001
Iwashita S and Song SY. RasGAPs: a crucial regulator of extracellular stimuli for homeostasis of cellular functions. Mol Biosyst 4:213-22 (2008) doi:10.1039/b716357f
Ory S and Morrison DK. Signal transduction: implications for Ras-dependent ERK signaling. Curr Biol 14:R277-8 (2004) doi:10.1016/j.cub.2004.03.023
Matheny SA and White MA. Signaling threshold regulation by the Ras effector IMP. J Biol Chem 284:11007-11 (2009) doi:10.1074/jbc.R800082200
Lemmon MA and Schlessinger J. Cell signaling by receptor tyrosine kinases. Cell 141:1117-34 (2010) doi:10.1016/j.cell.2010.06.011
Skaper SD. The neurotrophin family of neurotrophic factors: an overview. Methods Mol Biol 846:1-12 (2012) doi:10.1007/978-1-61779-536-7_1
Apken LH and Oeckinghaus A. The RAL signaling network: Cancer and beyond. Int Rev Cell Mol Biol 361:21-105 (2021) doi:10.1016/bs.ircmb.2020.10.005
